TRNA-queuosine biosynthesis in Pseudomonas putida (strain GB-1)

Class: tRNA modification

Member: S-adenosylmethionine:tRNA ribosyltransferase-isomerase, gene queA (PputGB1_0875), UniProt B0KPG6, EC 2.4.99.17
  7-aminomethyl-7-carbaguanosine(34) in tRNA + S-adenosyl-L-methionine = epoxyqueuosine(34) in tRNA + adenine + L-methionine + 2 H(+) [RHEA:32155]
  Location: Cytoplasm
  Evidence for the pathway: by sequence model
Member: NADPH-dependent 7-cyano-7-deazaguanine reductase, gene queF (PputGB1_1701), UniProt B0KH99, EC 1.7.1.13
  7-aminomethyl-7-carbaguanine + 2 NADP(+) = 7-cyano-7-carbaguanine + 2 NADPH + 3 H(+) [RHEA:13409]
  Location: Cytoplasm
  Evidence for the pathway: by sequence model
